Integrated transcriptomic and metabolomic analysis of flavonoid biosynthesis in cigar tobacco leaves under variable nitrogen regimes
Integrated transcriptomic and metabolomic analysis of flavonoid biosynthesis in cigar tobacco leaves under variable nitrogen regimes. Kai Jia, et al. Front Plant Sci. 2025;16(NA). PMC12235917, F4

Flavonoid biosynthesis pathway

Automatic matches of the figure's words to Homo sapiens gene names (unchecked): PAM, LRIT1, SHCBP1, DEGS1, LYST
